Organism: Arabidopsis thaliana
Source: PlantGSEA

Genes (43):
WAG1, ASB1, REF6, RR5, POK1, POK2, GATA20, NRT1.1, HB-8, NRAMP4, ASA1, DOF2.4, WAG2, AT1G44830, CLE11, CUL3, NKS1, MYB3R-4, REV, ERD6, AT4G28140, CLE18, GRH1, SK18, SUT2,
GL2, PDX1.1, SLAH2, PERK14, HDG7, BHLH32, AGL21, MLO14, GA3OX2, KCO1, WRKY14, ATHB-15, ARABIDILLO-1, PHB, CPC, MYB66, LHW, CLE13

Gene set: PRIMARY_ROOT_TIP
PO:0000026 primary root tip
Authors: TAIR workers
Collection: PO
